# Promyelocytic leukemia cell line HL-60
Organism: Homo sapiens
Source: UniProt tissue, tissue

Members (2):
HHEX, L3MBTL1